# 2 I-Urobilinogen + Oxygen <=> 2 Urobilin + 2 H2O
KEGG reaction R06254

Equation:
2 I-Urobilinogen + Oxygen <=> 2 Urobilin + 2 H2O

Compounds:
  H2O (C00001, H2O)
  Oxygen (C00007, O2)
  I-Urobilinogen (C05790, C33H44N4O6)
  Urobilin (C05794, C33H42N4O6)

Substrate-product pairs:
  I-Urobilinogen / Urobilin (RC01983)

Pathways:
  Porphyrin metabolism (map00860)

Comment:
  non enzymatic
